Organism: Homo sapiens
Source: CollecTRI2
Regulator class: candidate transcription cofactor
Content: signed links from curated resources and from text mining of abstracts (ExTRI2); counts in brackets are statements of an increase or a decrease

Activated targets (7):
- APEX1 (apurinic/apyrimidinic endodeoxyribonuclease 1): ExTRI2; PMID 9927729
- BCL2L1 (BCL2 like 1): ExTRI2; PMID 19317621
- CEACAM3 (CEA cell adhesion molecule 3): ExTRI2; PMID 22213216
- DNAH8 (dynein axonemal heavy chain 8): ExTRI2; PMID 16246722
- ERCC2 (ERCC excision repair 2, TFIIH core complex helicase subunit): ExTRI2; PMID 31253769
- FOS (Fos proto-oncogene, AP-1 transcription factor subunit): ExTRI2 (3 up, 0 down); PMID 26149386
- NTHL1 (nth like DNA glycosylase 1): ExTRI2; PMID 10024877

Repressed targets (2):
- FAS (Fas cell surface death receptor): ExTRI2; PMID 17208056
- TP53 (tumor protein p53): ExTRI2 (1 up, 1 down); PMID 11045730, 10357771

Targets with no sign in the literature, given a positive sign by the database's default rules (3):
- BRIP1 (BRCA1 interacting DNA helicase 1): ExTRI2; PMID 24351291
- EEF1A1 (eukaryotic translation elongation factor 1 alpha 1): ExTRI2; PMID 26149386
- BRCA1 (BRCA1 DNA repair associated): ExTRI2; PMID 24351291

Regulator: ERCC5 (ERCC excision repair 5, endonuclease)
